altiratinib
Type: synthetic organic

Targets:
- kinase insert domain receptor [KDR] (inhibitor, inhibition, non-selective; pIC50 8.0; human)
- MET proto-oncogene, receptor tyrosine kinase [MET] (inhibitor, inhibition, non-selective; pIC50 8.6; human)
- TEK receptor tyrosine kinase [TEK] (inhibitor, inhibition, non-selective; pIC50 8.6; human)